LIG3: innate immunity interactions
Curated in InnateDB. Organism: Homo sapiens.

- EEB physically associates with LIG3 (physical association). anti bait coimmunoprecipitation, epithelial cell, prostate gland, PMID 24457600